Summary of interactions between ECM remodelling and kinase activity
The interplay between extracellular matrix remodelling and kinase signalling in cancer progression and metastasis. Joanna N. Skhinas, et al. Cell Adh Migr. 2018;12(6):529-537. PMC6363022, Figure 1

A summary of interactions between ECM remodelling and kinase activity. (A) LOX activity catalyses the crosslinking of collagen fibres, essential for both fibrillar collagen deposition and increases in ECM stiffness. (B) LOX-mediated ECM remodelling triggers FAK/SRC signalling pathways via integrin activation, influencing focal adhesion assembly/disassembly and cell-to-cell contact, as well as regulating cell proliferation and cell survival. (C) DDR2 is activated by fibrillar collagen and can activate the PI3K/Akt and SRC kinase pathways. (D) LOX expression can also activate the Akt signalling pathway via PDGFRβ activation, inducing both changes in cell survival and increased expression of VEGF, leading to enhanced angiogenesis. (E) LOX has also been implicated in the breakdown of TGFβ signalling by catalysing the assembly of HTRA1, resulting in disruptions to TGFβ activation. This inhibition of TGFβ signalling causes an upregulation of MATN2, which traps EGF receptors at the cell surface and leads to the activation of signalling pathways involved in proliferation and cell survival. (F) ECM-mediated FAK/SRC activation can also regulate RHO-ROCK activity to modulate cell migration and ECM remodelling via cytoskeletal changes. (G) ECM components are degraded by a range of matrix degrading enzymes such as MMPs, cathepsins, hyaluronidases and ADAMs/ADAMTSs, which can then serve as ligands for receptors. (H) Extracellular kinases can phosphorylate ECM components and potentially alter downstream kinase signalling pathways. (I) Mutations in TGFβ signalling pathway in cancer can lead to an upregulation of STAT3 kinase signalling, which can in turn alter ECM deposition and dictate tumour ECM stiffness. (J) Elastin activates elastin binding protein receptors (EBPR), which can subsequently activate PI3K/Akt and ERK1/2 signalling pathways to enhance cancer cell proliferation and migration.

Candidate Homo sapiens genes, from OCR of the figure and alias matching: CD44, STAT3, TGFB1, TGFB2, DDR2, EGF, AKT3, AKT1, AKT2, PIK3R6, PIK3R5, PIK3R4, PIK3CA, PIK3CB, SRC, HTRA1, LOX, PDGFRB, VEGFB, TGFB3, TGFBR1, TGFBR2, ROCK2, PIK3CD, RHO, ROCK1, PIK3R3, PTK2, MAPK1, PIK3CG, EGFR, PGF, VEGFD, VEGFA, MAPK3, VEGFC
